Meldola blue
Equus caballus, Comparative Toxicogenomics Database, MeSH C005559

Meldola blue results in decreased activity of protein:
- BCHE (PMID 18656440)
